Receptor: Mylk2
Organism: Mus musculus
Protein name: Myosin light chain kinase 2, skeletal/cardiac muscle

Ligands in cell-cell communication lists:
- Calm1 (Calmodulin-1): listed by Cain 2020, NicheNet v1, OmniPath ligrecextra; stimulation; PMID 22908850, 156362, 28461506, 32196115
- Calm2 (Calmodulin-2): listed by Cain 2020, NicheNet v1
- Calm3 (Calmodulin-3): listed by Cain 2020
- Il25 (Interleukin-25): listed by NicheNet v1; predicted
- Lamb1 (Laminin subunit beta-1): listed by NicheNet v1; predicted